VWA5A
Organism: Homo sapiens
Identifier: O00534
Protein name: von Willebrand factor A domain-containing protein 5A

Regulation collected from pathway and interaction resources:
1. GATA2 (Endothelial transcription factor GATA-2) induces transcription of VWA5A [DoRothEA-A, ENCODE-proximal, ORegAnno, PAZAR, DoRothEA confidence A; PMID 22951020]

Intercellular roles and location: ecm, intracellular